oxfendazole
Rattus norvegicus, Comparative Toxicogenomics Database, MeSH C011030

Oxfendazole results in decreased expression of mRNA:
- Mad2l1, Tp53 (PMID 26558467)

Oxfendazole results in decreased expression of protein:
- Mki67, Top2a (PMID 26558467)

Oxfendazole results in increased cleavage of protein:
- Casp3 (PMID 26558467)

Oxfendazole results in increased expression of protein:
- Cdkn1a (PMID 26558467)

Oxfendazole affects the expression of mRNA:
- Chek1 (PMID 26558467)

Oxfendazole results in decreased phosphorylation of protein:
- Mdm2 (PMID 26558467)

Oxfendazole results in increased expression of mRNA:
- Mdm2 (PMID 26558467)

Interactions in context:
- [Diethylnitrosamine co-treated with oxfendazole co-treated with isoquercitrin] results in increased expression of AKR7A3 mRNA (PMID 20033131)
- [Diethylnitrosamine co-treated with oxfendazole] results in increased expression of AKR7A3 mRNA (PMID 20033131)
- Melatonin inhibits the reaction [[Diethylnitrosamine co-treated with oxfendazole] results in increased expression of AKR7A3 mRNA] (PMID 20033131)
- [oxfendazole co-treated with Diethylnitrosamine] results in increased expression of AKR7A3 mRNA (PMID 18754104)
- [Diethylnitrosamine co-treated with oxfendazole co-treated with isoquercitrin] results in increased expression of CYP1A1 mRNA (PMID 20033131)
- [Diethylnitrosamine co-treated with oxfendazole] results in increased expression of CYP1A1 mRNA (PMID 20033131)
- Melatonin inhibits the reaction [[Diethylnitrosamine co-treated with oxfendazole] results in increased expression of CYP1A1 mRNA] (PMID 20033131)
- [oxfendazole co-treated with Diethylnitrosamine] results in increased expression of CYP1A1 mRNA (PMID 18754104)
- [oxfendazole co-treated with Diethylnitrosamine] results in increased expression of CYP1A1 protein (PMID 18754104)
- [Diethylnitrosamine co-treated with oxfendazole co-treated with isoquercitrin] results in increased expression of CYP1A2 mRNA (PMID 20033131)
- [Diethylnitrosamine co-treated with oxfendazole co-treated with Melatonin] results in increased expression of CYP1A2 mRNA (PMID 20033131)
- [Diethylnitrosamine co-treated with oxfendazole] results in increased expression of CYP1A2 mRNA (PMID 20033131)
- [oxfendazole co-treated with Diethylnitrosamine] results in increased expression of CYP1A2 mRNA (PMID 18754104)
- [Diethylnitrosamine co-treated with oxfendazole] results in increased expression of CYP2B2 mRNA (PMID 20033131)
- isoquercitrin inhibits the reaction [[Diethylnitrosamine co-treated with oxfendazole] results in increased expression of CYP2B2 mRNA] (PMID 20033131)
- Melatonin inhibits the reaction [[Diethylnitrosamine co-treated with oxfendazole] results in increased expression of CYP2B2 mRNA] (PMID 20033131)
- [Diethylnitrosamine co-treated with oxfendazole co-treated with isoquercitrin] results in increased expression of GPX2 mRNA (PMID 20033131)
- [Diethylnitrosamine co-treated with oxfendazole co-treated with Melatonin] results in increased expression of GPX2 mRNA (PMID 20033131)
- [Diethylnitrosamine co-treated with oxfendazole] results in increased expression of GPX2 mRNA (PMID 20033131)
- [oxfendazole co-treated with Diethylnitrosamine] results in increased expression of GPX2 mRNA (PMID 18754104)
- [isoquercitrin co-treated with oxfendazole co-treated with Diethylnitrosamine] results in increased expression of GSTA5 mRNA (PMID 20033131)
- [Melatonin co-treated with oxfendazole co-treated with Diethylnitrosamine] results in increased expression of GSTA5 mRNA (PMID 20033131)
- [oxfendazole co-treated with Diethylnitrosamine] results in increased expression of GSTA5 mRNA (PMID 18754104)
- [Diethylnitrosamine co-treated with oxfendazole co-treated with isoquercitrin] results in increased expression of GSTM1 mRNA (PMID 20033131)
- [Diethylnitrosamine co-treated with oxfendazole co-treated with Melatonin] results in increased expression of GSTM1 mRNA (PMID 20033131)
- [Diethylnitrosamine co-treated with oxfendazole] results in increased expression of GSTM1 mRNA (PMID 20033131)
- [oxfendazole co-treated with Diethylnitrosamine] results in increased expression of GSTM1 mRNA (PMID 18754104)
- [Diethylnitrosamine co-treated with oxfendazole] results in increased expression of ME1 mRNA (PMID 20033131)
- isoquercitrin inhibits the reaction [[Diethylnitrosamine co-treated with oxfendazole] results in increased expression of ME1 mRNA] (PMID 20033131)
- Melatonin inhibits the reaction [[Diethylnitrosamine co-treated with oxfendazole] results in increased expression of ME1 mRNA] (PMID 20033131)
- [oxfendazole co-treated with Diethylnitrosamine] results in increased expression of ME1 mRNA (PMID 18754104)
- [Diethylnitrosamine co-treated with oxfendazole co-treated with isoquercitrin] results in increased expression of NQO1 mRNA (PMID 20033131)
- [Diethylnitrosamine co-treated with oxfendazole co-treated with Melatonin] results in increased expression of NQO1 mRNA (PMID 20033131)
- [Diethylnitrosamine co-treated with oxfendazole] results in increased expression of NQO1 mRNA (PMID 20033131)
- [oxfendazole co-treated with Diethylnitrosamine] results in increased expression of NQO1 mRNA (PMID 18754104)
